# Satellite: DDR inhibition
Organism: Homo sapiens
SIGNOR pathway: SIGNOR-SDI

In a mouse model of replicative senescence, the decline in muscle satellite cell-mediated regeneration coincides with the activation of DNA damage response (DDR) and impaired ability to differentiate into myotubes. The inhibition of DDR restores satellite cell differentiation ability. Moreover, in human senescent fibroblasts, DDR precludes MYOD-mediated activation of the myogenic program. A DDR-resistant MYOD mutant could overcome this barrier by resuming cell cycle progression. Likewise, DDR inhibition could also restore MYOD ability to activate the myogenic program in human senescent fibroblasts (Latella et al, Genes & Dev 2017).

Causal relations, from stimulus to outcome:
- DNA_damage (stimulus) up-regulates the activity of ATM (indirect).
  Evidence (PMID 12556884; Homo sapiens, HEK-293 cell): Cellular irradiation induces rapid intermolecular autophosphorylation of serine 1981 that causes dimer dissociation and initiates cellular ATM kinase activity. Most ATM molecules in the cell are rapidly phosphorylated on this site after doses of radiation as low as 0.5 Gy, and binding of a phosphospecific antibody is detectable after the introduction of only a few DNA double-strand breaks in the cell. Activation of the ATM kinase seems to be an initiating event in cellular responses to irradiation.
- DNA_damage (stimulus) up-regulates ATM (indirect).
  Evidence (PMID 21034966; Homo sapiens): the ATM-Chk2 and ATR-Chk1 pathways, which are activated by DNA double-strand breaks (DSBs) and single-stranded DNA respectively.
- ATM (Serine-protein kinase ATM) up-regulates the activity of ATM by phosphorylation at Ser1981 (SLAFEEGsQSTTISS), Ser367 (DTRSLEIsQSYTTTQ), Ser2996 (QECKRNLsDIDQSFN), Ser1893 (PANLDSEsEHFFRCC).
  Evidence (PMID 21149446; Homo sapiens): In human cells, the activation process involves autophosphorylation on three sites (ser367, ser1893, and ser1981) and acetylation on lys3016. We now describe the identification of a new atm phosphorylation site, thr(p)1885 and an additional autophosphorylation site, ser(p)2996, that is highly dna damage-inducible.
- ATM acts, with unknown effect, on ATM by phosphorylation at Ser440 (SPLLMILsQLLPQQR).
  Evidence (PMID 10608806; in vitro): Putative ATM in vitro targets include p95/nibrin, Mre11, Brca1, Rad17, PTS, WRN, and ATM (S440) itself.
- ATM up-regulates ABL1 by binding.
  Evidence (PMID 9168117; Homo sapiens): Our results demonstrate that the sh3 domain of c-abl interacts with a dpapnpphfp motif (residues 1,373-1,382) of atm.These findings indicate that atm is involved in the activation of c-abl by dna damag
- ATM up-regulates ABL1 by phosphorylation at Ser446 (PYPGIDLsQVYELLE).
  Evidence (PMID 9168116; Homo sapiens, neuron): Ataxia telangiectasia mutant protein activates c-abl tyrosine kinase in response to ionizing radiation. Atm kinase domain corrects this defect, as it phosphorylates the c-abl tyrosine kinase in vitro at ser 465, leading to the activation of c-abl.
- ABL1 (Tyrosine-protein kinase ABL1) up-regulates the activity of ABL1 by phosphorylation at Tyr393 (RLMTGDTyTAHAGAK), Tyr393 (FGLSRLMtGDTYTAH).
  Evidence (PMID 8441409; Homo sapiens, leukemia cell): Sh1 domain autophosphorylation of p210 bcr/abl is required for transformation but not growth factor independence.
  Evidence (PMID 11781820; Homo sapiens): Phosphorylation of tyr412 can occur autocatalytically by a trans-mechanism and cause activation of otherwise inactive c-abl, suggesting a positive feedback loop on c-abl activity.
  Evidence (PMID 10964922; Homo sapiens): We demonstrate here that autophosphorylation of ABL1 is intermolecular and stimulates Abl catalytic activity.
- ABL1 down-regulates the activity of MYOD1 by phosphorylation at Tyr30 (FATTDDFyDDPCFDSP).
  Evidence (PMID 12415271; Homo sapiens, HEK-293 cell): We have found that c-Abl can phosphorylate MyoD at a conserved N-terminal tyrosine (Tyr30) that is located within the transactivation domain. Mutation of Tyr30 to Phe does not interfere with the function of MyoD, but theTyr30Phe mutant becomes resistant to the inhibitory effect of DNA damage.
- MYOD1 (Myoblast determination protein 1) up-regulates Skeletal_muscle_differentiation (phenotype) (indirect).
  Evidence (PMID 8288123; Homo sapiens): The myogenic regulators myod, myogenin, myf5, and mrf4 share -80% amino acid identity within a basic helix-loop-helix (bHLH) motif that mediates dimerization and dna binding. [...] myogenic bHLH proteins form heterodimers with ubiquitous bHLH proteins, known as e proteins, and activate the transcription of muscle-specific genes by binding to the e-box consensus sequence (canntg) in muscle gene promoters and enhancers.

Genes: ABL1, ATM, MYOD1